Candidate Homo sapiens genes, from OCR of the figure and alias matching: STAT3, GSK3B, APC, CTNNB1

Caption: Local effects of the gut microbiota on CRC development. Clostridium nucleatum promotes tumor development through multiple mechanisms. Its production of the virulence factor FadA can lead to increased expression of membrane-linked protein A1 via E-calmodulin, which in turn activates Wnt/β-linked protein signaling. The wnt ligand, a secreted glycoprotein, can bind to coiled-coil receptors and form larger cell surface complexes with lipoprotein receptor-associated protein (LRP). Displacement of the multifunctional kinase GSK-3β from the regulatory APC/Axin/GSK-3β complex is triggered by the activated Wnt receptor complex. The stable β-linked protein translocates to the nucleus, displaces the co-inhibitor upon binding to LEF/TCF transcription factors, and recruits the coactivator. Lipopolysaccharide (LPS) in F. nucleatum causes the activation of the nuclear factor κ light chain enhancer (NF-κB) signaling pathway in activated B cells. The conventional signaling pathway is that NF-κB/Rel proteins bind to and are inhibited by IκB proteins. Lipopolysaccharide (LPS) activates IKK complexes (IKKβ, IKKα, and IKKγ) via toll-like receptors (TLR) to phosphorylate IκB proteins. IκB phosphorylation leads to its ubiquitination and proteasomal degradation followed by release of NF-κB/Rel complexes. The active NF-κB/Rel complex is further translocated into the nucleus and induces target gene expression. Another important signaling pathway that activates cytokines is the Janus kinase/signal transducer and activator of transcription (JAK-STAT) pathway. When STAT is phosphorylated, it polymerizes into an activated form of transcriptional activator and enters the nucleus to bind to target genes and promote their transcription.
Paper: Antitumor effects of fecal microbiota transplantation: Implications for microbiome modulation in cancer treatment. Hui Xu, et al. Front Immunol. 2022;13:949490. PMC9513044, F2
Pathway figure: Antitumor effects of fecal microbiota transplantation: Implications for microbiome modulation in cancer treatment
